MNXR204821: reaction in the MetaNetX namespace

Reaction: Levanbiose (MNXM12101) + H2O (WATER) = 2 beta-D-fructose (MNXM1364098)
Mass and charge balanced.
Compounds:
- Levanbiose (MNXM12101; chebi:6435), C12H22O11, charge 0, SMILES OC[C@H]1O[C@@](CO)(OC[C@H]2O[C@](O)(CO)[C@@H](O)[C@@H]2O)[C@@H](O)[C@@H]1O
- H2O (WATER; mnx:WATER), H2O, charge 0, SMILES [H]O[H]
- beta-D-fructose (MNXM1364098; chebi:28645), C6H12O6, charge 0, SMILES OC[C@H]1O[C@](O)(CO)[C@@H](O)[C@@H]1O

The same reaction in each source database:
- VMH FRUASE1: Water + Levanbiose => 2 D-Fructose
- VMH LEVANASE_4e: Water + Levanbiose => 2 D-Fructose
- VMH LEVANASE_4epp: Water + Levanbiose => 2 D-Fructose
